Phensuximide Drug Metabolism (SMP0130817)

Organism: Homo sapiens
Category: Metabolite Pathway / Metabolic

Description
Phensuximide is a drug that is not metabolized by the human body as determined by current research and biotransformer analysis. Phensuximide passes through the liver and is then excreted from the body mainly through the kidney.

Proteins
Solute carrier organic anion transporter family member 1B1 (SLCO1B1, Q9Y6L6)

Compounds and other labels in the diagram
Liver; Phensuximide

References
PMID 29126136, PMID 10358072, PMID 10601278, PMID 10644574